Automatic matches of the figure's words to Homo sapiens gene names (unchecked): DECR1, PAM, LRIT1, SHCBP1, TALDO1, LRSAM1

Caption: Primary monomers are derived from the shikimate pathway in the biosynthesis of lignans and neolignans. Following the formation of p-coumaric acid (10), a cascade of biosynthetic reactions is initiated within the phenylpropanoid pathway
Paper: The Metabolome
of the Ocotea spp.:
From Biosynthetic Aspects to Bioactive Chemical Scaffolds by Integrating
the Genus Chemical Database (OcoteaDB). Albert Katchborian-Neto, et al. J Nat Prod. 2026 May 19;89(6). PMC13316992, F7
Pathway figure: Primary monomers are derived from the shikimate pathway in the biosynthesis of lignans and neolignans
